Candidate Homo sapiens genes, from OCR of the figure and alias matching: DEPTOR, FYN, GRB2, GRB7, NRAS, PTEN, STAT3, BRAF, MDM2

Caption: Proposed model for models of both non-receptor tyrosine kinase- (NRTKs) and receptor tyrosine kinase-mediated signaling pathways in tumor progression and drug resistance. (A) NRTK-mediated signaling pathways to tumor progression and drug resistance. NRTK Fyn stimulates Stat3, CD133 signaling to PI3K/AKT/mTOR, PI3K/PDK-1, PI3K/AKT/MDM2, and Grb2/Grb7/RAS/RAF/MEK/ERK pathways in melanoma by the phosphorylation of tyrosine kinase Tyr828 and Tyr852 residues located on the cytoplasmic C-terminal domain of the CD133 protein to recruit both p85 and Grb2 proteins, respectively. P85 serves to mediate Fyn-stimulated CD133 signal to PI3K to enhance the activation of several pathways including PI3K/PDK-1/AKT/mTOR/S6K and/or PI3K/AKT/mTOR/S6K; PI3K/PDK-1/AKT/4E-BP1 and/or PI3K/AKT/4E-BP1; PI3K/PDK-1/AKT/MDM2 and/or PI3K/AKT/MDM2; PI3K/PDK-1/AKT/MKP-1 and/or PI3K/1/AKT/MKP-1. Meanwhile, Grb2serves to mediate Fyn-stimulated CD133 signal to enhance the activation of NRAS/BRAF/MEK/ERK pathway. Finally, the biological consequences of Fyn-stimulated signal to CD133 in melanoma include the enhancement of protein synthesis, cell cycle progression, cell growth, survival, and drug resistance. (B) RTK-mediated signaling pathways to tumor progression and drug resistance. By binding RTKs to their corresponding receptors, tyrosine kinases (TKs) bind ligands to initiate the signaling pathway via intermediate molecule, insulin receptor substrate (IRS). Then, the activated PI3K becomes able to phosphorylate the phosphatidylinositol 4,5-bisphosphate (PIP2) to phosphatidylinositol 3,4,5-trisphosphate (PIP3), a process that is reversed by PTEN. Meanwhile, at the cell membrane, proteins with pleckstrin homology domains are then phosphorylated via PIP3 (phosphoinositide-dependent protein kinase-1 (PDK1) and AKT). Also, PDK1 can phosphorylate critical residues on AKT. The tumor suppressor complex of TSC1/TSC2 normally inhibits mTOR activation via the brain-enriched Ras homologue (Rheb). Activated AKT prevents this inhibition and leads to activation of the mTOR/Raptor complex 1 (mTORC1). This complex can be inhibited by rapamycin and its analogues. Consequently, mTORC1 leads to the activation of downstream proteins involved in the initiation of protein synthesis, leading to cell growth. Also, activation of RTKs able to initiate MAPK pathway signaling, leading to tumor progression, proliferation, and drug resistance. Activation of the MAPK pathway may also enhance PI3K signaling. MEK, MAPK/ERK kinase
Paper: CD133-Dependent Activation of Phosphoinositide 3-Kinase /AKT/Mammalian Target of Rapamycin Signaling in Melanoma Progression and Drug Resistance. Naji Kharouf, et al. Cells. 2024 Feb;13(3). PMC10854812, F8
Pathway figure: Models of both non-receptor tyrosine kinase- (NRTKs) and receptor tyrosine kinase-mediated signaling pathways in tumor progression and drug resistance
